Tryptamines
Mus musculus, Comparative Toxicogenomics Database, MeSH D014363

Tryptamines analog results in increased activity of protein:
- Taar1 (PMID 19725810)

Interactions in context:
- [Tryptamines analog results in increased activity of TAAR1 protein] which results in increased abundance of Cyclic AMP (PMID 19725810)
